Pathway figure: Development of degradable magnesium-based metal implants and their function in promoting bone metabolism (A review)
Paper: Development of degradable magnesium-based metal implants and their function in promoting bone metabolism (A review). Zhengming Shan, et al. J Orthop Translat. 2022 Sep;36:184-193. PMC9552026, F5
Candidate Homo sapiens genes, from OCR of the figure and alias matching: RUNX2, TRPM6, TRPM7

Caption: The mechanism of Mg ions promoting osteogenesis and inhibiting inflammatory via TRPM protein pathway signaling pathway summarized from the published work [,,].
